A biosynthetic gene cluster
Organism: Streptomyces roseofulvus (NCBI taxon 33902)
Biosynthetic class: PKS
Locus: AF058302.1
Annotation: completeness unknown, quality questionable.

Genes, in cluster order
- frnA (AAC18096.1): FrnA. predicted role: transport
- frnB (AAC18097.1): membrane protein of putative ABC transporter. predicted role: transport
- frnC (AAC18098.1): membrane component of putative ABC transporter. predicted role: transport
- frnD (AAC18099.1): ATPase component of putative ABC transporter. predicted role: transport
- frnE (AAC18100.1): FrnE
- frnF (AAC18101.1): putative antibiotic antiporter. predicted role: transport
- frnG (AAC18102.1): pathway specific regulator. predicted role: regulatory
- frnH (AAC18103.1): actVB homolog. predicted role: biosynthetic, additional
- frnI (AAC18104.1): putative four carbon starter unit synthase. predicted role: biosynthetic, additional; domains fabH
- frnJ (AAC18105.1): acyl carrier protein. predicted role: biosynthetic, additional; domain order ACP
- frnK (AAC18106.1): putative acyltransferase for starter unit. predicted role: biosynthetic, additional; domain order PKS_AT
- frnL (AAC18107.1): ketoacyl synthase. predicted role: biosynthetic; domain order PKS_KS(Iterative-KS)
- frnM (AAC18108.1): chain length factor. predicted role: biosynthetic; domain order PKS_KS(Modular-KS)
- frnN (AAC18109.1): acyl carrier protein. predicted role: biosynthetic, additional; domain order ACP
- frnO (AAC18110.1): actVI-ORFA homolog
- frnP (AAC18111.1): ketoreductase. predicted role: biosynthetic, additional; domain order PKS_KR
- frnQ (AAC18112.1): aromatase. predicted role: biosynthetic, additional; domain order Polyketide_cyc - Polyketide_cyc2
- frnR (AAC18113.1): cyclase/dehydrase. predicted role: resistance
- frnS (AAC18114.1): FrnS. predicted role: other
- frnT (AAC18115.1): putative enoyl reductase. predicted role: biosynthetic, additional
- frnU (AAC18116.1): quinone-forming monooxygenase
- gapX (AAC18117.1): glyceraldehyde-3-phosphate dehydrogenase homolog

References: PMID 8181754

This cluster makes frenolicin B (MIBiG BGC0000225).

Compounds
- frenolicin B: C18H16O6, 328.0947 Da; SMILES [H][C@@]12CC(=O)O[C@]1([H])C1=C([C@@H](CCC)O2)C(=O)C2=C(O)C=CC=C2C1=O; bioactivity: antibacterial, antifungal, cytotoxic; database ids npatlas:NPA015910